# SLAMF9
Organism: Homo sapiens
Identifier: Q96A28
Protein name: SLAM family member 9

Regulation collected from pathway and interaction resources:
BPI (Bactericidal permeability-increasing protein) acts on SLAMF9 [Cellinker, Wojtowicz2020; PMID 32822567]
EFNB1 (Ephrin-B1) acts on SLAMF9 [Cellinker; PMID 32589946]
IGSF10 (Immunoglobulin superfamily member 10) acts on SLAMF9 [Cellinker, Wojtowicz2020; PMID 32822567]

Intercellular roles and location: adhesion, cell adhesion, cell surface, extracellular, plasma membrane, plasma membrane transmembrane, receptor, transmembrane, transmembrane predicted